A KEGG ortholog group

Diseases
  Common variable immunodeficiency (H00088)

Functional classification
  KEGG Orthology (KO) > Brite Hierarchies > Protein families: genetic information processing > Transcription factors
  Transcription factors > Eukaryotic type > Zinc finger > Other zinc fingers

Name of this ortholog: interferon regulatory factor 2-binding protein 2
KEGG ortholog K27448
Symbol: IRF2BP2

Genes in model organisms
  Homo sapiens (human): IRF2BP2
  Mus musculus (house mouse): Irf2bp2
  Rattus norvegicus (rat): Irf2bp2
  Danio rerio (zebrafish): irf2bp2a, irf2bp2b

References
  Childs KS and Goodbourn S. Identification of novel co-repressor molecules for Interferon Regulatory Factor-2. Nucleic Acids Res 31:3016-26 (2003) doi:10.1093/nar/gkg431
  Carneiro FR et al. Interferon regulatory factor 2 binding protein 2 is a new NFAT1 partner and represses its transcriptional activity. Mol Cell Biol 31:2889-901 (2011) doi:10.1128/MCB.00974-10
